Organism: Escherichia coli O157:H7 (strain EC4115 / EHEC)

Sub-pathway: sn-glycerol 3-phosphate from glycerol
Step 1 of 1: Glycerol kinase, gene glpK (ECH74115_5381), UniProt B5YZ64, EC 2.7.1.30
  glycerol + ATP = sn-glycerol 3-phosphate + ADP + H(+) [RHEA:21644]
  Regulation: Activity of this regulatory enzyme is affected by several metabolites. Allosterically and non-competitively inhibited by fructose 1,6-bisphosphate (FBP) and unphosphorylated phosphocarrier protein EIIA-Glc (III-Glc), an integral component of the bacterial phosphotransferase (PTS) system.
  Function: Key enzyme in the regulation of glycerol uptake and metabolism. Catalyzes the phosphorylation of glycerol to yield sn-glycerol 3-phosphate.
  Evidence for the pathway: by sequence model

Sub-pathway: glycerone phosphate from sn-glycerol 3-phosphate (anaerobic route)
Step 1 of 1: Anaerobic glycerol-3-phosphate dehydrogenase subunit B, gene glpB (ECH74115_3379), UniProt B5YX30, EC 1.1.5.3
  a quinone + sn-glycerol 3-phosphate = dihydroxyacetone phosphate + a quinol [RHEA:18977]
  Cofactors: FMN
  Function: Conversion of glycerol 3-phosphate to dihydroxyacetone. Uses fumarate or nitrate as electron acceptor.
  Evidence for the pathway: by sequence model

Pathway: glycerol degradation via glycerol kinase pathway (polyol metabolism) in Escherichia coli O157:H7 (strain EC4115 / EHEC).
